One subsystem of Oliveira2022 - GSM Model of the Xylella fastidiosa’s_iMS508 (BioModels MODEL2205020002), a genome-scale metabolic model of Xylella fastidiosa: 15 reactions and 9 genes.

1. Hydroxyproline+NADP+=>L-1-Pyrroline-3-hydroxy-5-carboxylate+NADPH+H+, EC 1.5.1.2
   Hydroxyproline + NADP+ => NADPH + L-1-Pyrroline-3-hydroxy-5-carboxylate + H+  (cytoplasmic)
   Genes: B9J09_RS11580

2. (4R)-4-Hydroxy-2-oxoglutarate<=>Pyruvate+Glyoxylate, EC 4.1.3.16
   (4R)-4-Hydroxy-2-oxoglutarate <=> Glyoxylate + Pyruvate  (cytoplasmic)
   Genes: B9J09_RS09345

3. L-Glutamate5-semialdehyde+Orthophosphate+NADP+<=>L-Glutamyl5-phosphate+NADPH+H+, EC 1.2.1.41
   L-Glutamate 5-semialdehyde + NADP+ + Orthophosphate <=> NADPH + L-Glutamyl 5-phosphate + H+  (cytoplasmic)
   Genes: B9J09_RS09575

4. S-Adenosyl-L-methionine+H+=>S-Adenosylmethioninamine+CO2, EC 4.1.1.50
   S-Adenosyl-L-methionine + H+ => CO2 + S-Adenosylmethioninamine  (cytoplasmic)
   Genes: speD

5. S-Adenosylmethioninamine+Spermidine=>5'-Methylthioadenosine+Spermine+H+, EC 2.5.1.22
   Spermidine + S-Adenosylmethioninamine => Spermine + 5\'-Methylthioadenosine + H+  (cytoplasmic)

6. S-Adenosylmethioninamine+Putrescine=>5'-Methylthioadenosine+Spermidine+H+, EC 2.5.1.16
   Putrescine + S-Adenosylmethioninamine => Spermidine + 5\'-Methylthioadenosine + H+  (cytoplasmic)
   Genes: speE

7. Hydroxyproline+NAD+=>L-1-Pyrroline-3-hydroxy-5-carboxylate+NADH+H+, EC 1.5.1.2
   Hydroxyproline + NAD+ => L-1-Pyrroline-3-hydroxy-5-carboxylate + NADH + H+  (cytoplasmic)
   Genes: B9J09_RS11580

8. L-Arginine=>Agmatine+CO2, EC 4.1.1.19
   L-Arginine => CO2 + Agmatine  (cytoplasmic)
   Genes: B9J09_RS00615

9. Agmatine+H2O=>N-Carbamoylputrescine+Ammonia, EC 3.5.3.12
   Agmatine + H2O => N-Carbamoylputrescine + Ammonia  (cytoplasmic)
   Genes: B9J09_RS02850

10. N-Carbamoylputrescine+H2O=>Putrescine+CO2+Ammonia, EC 3.5.1.53
   N-Carbamoylputrescine + H2O => Putrescine + Ammonia + CO2  (cytoplasmic)
   Genes: B9J09_RS02845

11. L-Glutamate5-semialdehyde<=>(S)-1-Pyrroline-5-carboxylate+H2O
   L-Glutamate 5-semialdehyde <=> (S)-1-Pyrroline-5-carboxylate + H2O  (cytoplasmic)

12. (S)-1-Pyrroline-5-carboxylate+NADPH+H+=>L-Proline+NADP+, EC 1.5.1.2
   NADPH + (S)-1-Pyrroline-5-carboxylate + H+ => NADP+ + L-Proline  (cytoplasmic)
   Genes: B9J09_RS11580

13. (S)-1-Pyrroline-5-carboxylate+NADH+H+=>L-Proline+NAD+, EC 1.5.1.2
   (S)-1-Pyrroline-5-carboxylate + NADH + H+ => NAD+ + L-Proline  (cytoplasmic)
   Genes: B9J09_RS11580

14. ATP+L-Glutamate=>ADP+L-Glutamyl5-phosphate, EC 2.7.2.11
   ATP + L-Glutamate => ADP + L-Glutamyl 5-phosphate  (cytoplasmic)
   Genes: B9J09_RS09580

15. L-Arginine=>Agmatine+CO2, EC 4.1.1.19
   L-Arginine => Agmatine + CO2  (periplasmic)
   Genes: B9J09_RS00615

Subsystem: Arginine and proline metabolism